Organism: Homo sapiens
Assembly: Heterodimer

Components:
1. SNX1 (Sorting nexin-1, UniProt Q13596), 1 copy
2. SNX32 (Sorting nexin-32, UniProt Q86XE0), 1 copy

Evidence: physical interaction evidence used in manual assertion (ECO:0000353); intact:EBI-24609391
References: PMID 37158588, PMID 37089068, PMID 38033809, PMID 37322239

Complex: SNX1-SNX32 sorting nexin complex
Complex Portal accession: CPX-8837
Also called: ESCPE-1 complex; SNX-BAR sorting complex for promoting exit 1

Coat complex which is essential for shaping and maintaining endosomal membranes and regulating intracellular trafficking of cargo proteins by self-assembling into helical arrays on the membrane to stabilize and expand the local membrane curvature underlying endosomal tubule formation. Interacts with the Retromer complex (CPX-7842/CPX-7843), promoting tubulation from phosphatidylinositol 3-phosphate (PI3P)-positive endosomes which facilitates the specific transport of retromer-associated cargoes. SNX32 may contribute to maintaining neuroglial coordination via its role in Basigin (P35613) trafficking and the associated monocarboxylate transporter activity.

Properties: The heterodimer forms an antiparallel dimer of three-helix bundles with a curvature that would fit a circle with a diameter of approximately 32 nm. The C-terminal BAR domain (IPR015404) of both proteins is required for sensing and generating membrane curvature.

Gene Ontology: retromer, tubulation complex (GO:0030905); endosome membrane tubulation (GO:0097750); endosome membrane (GO:0010008); retrograde transport, endosome to Golgi (GO:0042147); phosphatidylinositol-3-phosphate binding (GO:0032266)